A KEGG ortholog group

[Functional classification]
- KEGG Orthology (KO) > Brite Hierarchies > Protein families: genetic information processing > Transcription factors
- Transcription factors > Eukaryotic type > Zinc finger > Cys2His2 SP/KLF family and related proteins

This ortholog is transcription factor Sp, invertebrate.
KEGG ortholog K09200
Symbol: SP-N

[Genes in model organisms]
- Drosophila melanogaster (fruit fly): btd, CG3065, Spps
- Caenorhabditis elegans (nematode): sptf-1, sptf-2, sptf-3

[References]
- Suske G et al. Mammalian SP/KLF transcription factors: bring in the family. Genomics 85:551-6 (2005) doi:10.1016/j.ygeno.2005.01.005
